Increased, Ataxia, paralysis, or hyperactivity leads to Reduced, Swimming performance
Key event relationship 3673, AOP-Wiki
Upstream event: Increased, Ataxia, paralysis, or hyperactivity
Downstream event: Reduced, Swimming performance

Part of:
- Behavioral abnormalities due to increased expression of dopamine transporter and receptor-related genes (AOP 611)